Pathway: tricarboxylic acid cycle
Organism: Hydrogenobaculum sp. (strain Y04AAS1)

Class: Carbohydrate metabolism

Sub-pathway: succinate from succinyl-CoA (ligase route)
Step 1 of 1: Succinate--CoA ligase [ADP-forming] subunit beta, gene sucC (HY04AAS1_0925), UniProt B4U901, EC 6.2.1.5
  succinyl-CoA + ADP + phosphate => succinate + ATP + CoA [RHEA:17661]
  succinyl-CoA + GDP + phosphate => GTP + succinate + CoA [RHEA:22120]
  Cofactors: Mg(2+)
  Evidence for the pathway: by sequence model
